Selenocysteinyl-tRNA(Sec) biosynthesis in Francisella tularensis subsp. holarctica (strain LVS)

Class: Aminoacyl-tRNA biosynthesis

Sub-pathway: L-seryl-tRNA(Sec) from L-serine and tRNA(Sec)
Step 1 of 1: Serine--tRNA ligase, gene serS (FTL_1491), UniProt Q2A2B0, EC 6.1.1.11
  tRNA(Ser) + L-serine + ATP = L-seryl-tRNA(Ser) + AMP + diphosphate + H(+) [RHEA:12292]
  tRNA(Sec) + L-serine + ATP = L-seryl-tRNA(Sec) + AMP + diphosphate + H(+) [RHEA:42580]
  Location: Cytoplasm
  Function: Catalyzes the attachment of serine to tRNA(Ser). Is also able to aminoacylate tRNA(Sec) with serine, to form the misacylated tRNA L-seryl-tRNA(Sec), which will be further converted into selenocysteinyl-tRNA(Sec).
  Evidence for the pathway: by sequence model
